Pathway figure: Repair Pathway Choices and Consequences at the Double-Strand Break
Paper: Repair Pathway Choices and Consequences at the Double-Strand Break. Raphael Ceccaldi, et al. Trends Cell Biol. ;26(1):52-64. PMC4862604, Figure 3
Possible Homo sapiens genes, matched automatically to the figure's text: PALB2, BRCA1, BRCA2, RAD51, POLE, SRS2, RECQL5, BLM, FBH1, RAD52, RTEL1, FANCM

Caption: During the HR process, once resection occurs, homology search and DNA-strand invasion generate D loops, a key intermediate for all subpathways of HR. This reaction catalyzed by RAD51 is negatively controlled at different levels. At the presynaptic level, Polυ prevents RAD51 nucleofilament formation. Postsynaptically, many proteins such as yeast Srs2 or human PARI, RECQL5, and BLM are able to dismantle formed RAD51 nucleofilaments. Additionally, HR can also be regulated at the level of strand exchange by RTEL1- or FANCM-mediated D-loop displacement. Concomitantly, players that negatively regulate HR promote DSB repair through alternative error-prone mechanisms such as alt-EJ or SSA. Abbreviations: CO, crossover; SDSA, synthesis-dependent strand annealing; TLS, translesion synthesis; SSA, single-strand annealing; alt-EJ, alternative end joining; DSB, double-strand break; HR, homologous recombination.
